Calcium-dependent secretion activator 2 (gene CADPS2, UniProt Q86UW7, HMDBP07554, locus 7q31.3); also called CAPS-2, Calcium-dependent activator protein for secretion 2

Organism: Homo sapiens
Location: Peripheral membrane protein; Cytoplasmic side (Potential); Cell junction; synapse; Cytoplasmic vesicle membrane
General function: Involved in lipid binding
Specific function: Calcium-binding protein involved in exocytosis of vesicles filled with neurotransmitters and neuropeptides. Probably acts upstream of fusion in the biogenesis or maintenance of mature secretory vesicles. Regulates neurotrophin release from granule cells leading to regulate cell differentiation and survival during cerebellar development. May specifically mediate the Ca(2+)- dependent exocytosis of large dense-core vesicles (DCVs) and other dense-core vesicles
Domains: PH (PF00169), DUF1041 (PF06292)

Associated metabolites:
Calcium; Dopamine

References:
PMID 14702039, PMID 15489334, PMID 17525332, PMID 17974005, PMID 12690205, PMID 12853948, PMID 10997877, PMID 15857609, PMID 12659812, PMID 14530279